D-proline dehydrogenase
EC 1.5.99.13
Class: Oxidoreductases > Acting on the CH-NH group of donors > With unknown physiological acceptors
Systematic name: D-proline:acceptor oxidoreductase
Also called: D-Pro DH; D-Pro dehydrogenase; dye-linked D-proline dehydrogenase

[Reaction]
- D-proline + acceptor = 1-pyrroline-2-carboxylate + reduced acceptor

[Reactions in KEGG]
- D-Proline + Acceptor <=> 1-Pyrroline-2-carboxylate + Reduced acceptor (R09496)

[Substrates]
- D-proline; acceptor

[Products]
- 1-pyrroline-2-carboxylate; reduced acceptor

[Pathways]
- Arginine and proline metabolism (map00330)
- D-Amino acid metabolism (map00470)
- Metabolic pathways (map01100)

[Comment]
- A flavoprotein (FAD). The enzyme prefers D-proline and acts on other D-amino acids with lower efficiency.

[Orthologs]
- D-proline dehydrogenase (dpd, K17851)

[History]
- EC 1.5.99.13 created 2010, modified 2011

[References]
- Tani Y et al. Development of a D-amino acids electrochemical sensor based on immobilization of  thermostable D-proline dehydrogenase within agar gel membrane. Anal Chim Acta 619:215-20 (2008) PMID:18558115
- Satomura T et al. Dye-linked D-proline dehydrogenase from hyperthermophilic archaeon Pyrobaculum islandicum is a novel FAD-dependent amino acid dehydrogenase. J Biol Chem 277:12861-7 (2002) PMID:11823469
